Pyridoxal 5'-phosphate biosynthesis in Haemophilus ducreyi (strain 35000HP / ATCC 700724)

Class: Cofactor biosynthesis

Member: Pyridoxal 5'-phosphate synthase subunit PdxS, gene pdxS (HD_1593), UniProt Q7VL86, EC 4.3.3.6
  aldehydo-D-ribose 5-phosphate + D-glyceraldehyde 3-phosphate + L-glutamine = pyridoxal 5'-phosphate + L-glutamate + phosphate + 3 H2O + H(+) [RHEA:31507]
  Evidence for the pathway: by sequence model
Member: Pyridoxal 5'-phosphate synthase subunit PdxT, gene pdxT (HD_1592), UniProt Q7VL87, EC 4.3.3.6, 3.5.1.2
  aldehydo-D-ribose 5-phosphate + D-glyceraldehyde 3-phosphate + L-glutamine = pyridoxal 5'-phosphate + L-glutamate + phosphate + 3 H2O + H(+) [RHEA:31507]
  L-glutamine + H2O = L-glutamate + NH4(+) [RHEA:15889]
  Function: Catalyzes the hydrolysis of glutamine to glutamate and ammonia as part of the biosynthesis of pyridoxal 5'-phosphate. The resulting ammonia molecule is channeled to the active site of PdxS.
  Evidence for the pathway: by sequence model
